Targeting Zinc Finger Proteins with Exogenous Metals and Molecules: Lessons learned from Tristetraprolin, a CCCH type Zinc Finger
Targeting Zinc Finger Proteins with Exogenous Metals and Molecules: Lessons learned from Tristetraprolin, a CCCH type Zinc Finger. Kiwon Ok, et al. Eur J Inorg Chem. ;2021(37):3795-3805. PMC8635303, F2

Role of CCCH type ZFs in NF-κB signaling pathway. The CCCH type ZFs, TTP, roquin and MCPIP, regulate cytokine levels by binding to and degrading its target mRNA, AU-rich element at the 3’-untranslated region (3’-UTR), as part of the NF-κB signaling pathway.
